19,22-octacosadienal (cpd25299) in ModelSEED biochemistry

formula C28H52O, charge 0, mass 404.0; SMILES CCCCC/C=C/C/C=C/CCCCCCCCCCCCCCCCCC=O; InChIKey AGQBZPJPEQRIHW-AVQMFFATSA-N

MetaCyc CPD-8465

Formed in:
- NADP + Octacosanol <=> NADPH + 5 H+ + 19,22-octacosadienal (rxn36131, EC 1.1.1.71)
- NAD + Octacosanol <=> NADH + 5 H+ + 19,22-octacosadienal (rxn36132, EC 1.1.1.71)
Consumed in:
- H2O + NADP + 2 H+ + 19,22-octacosadienal => NADPH + montanate (rxn36527, EC 1.2.1.5)
- H2O + NAD + 2 H+ + 19,22-octacosadienal => NADH + montanate (rxn36528, EC 1.2.1.5)